Pathway: L-methionine biosynthesis via de novo pathway
Organism: Geobacillus sp. (strain WCH70)

Class: Amino-acid biosynthesis

Sub-pathway: O-acetyl-L-homoserine from L-homoserine
Step 1 of 1: Homoserine O-acetyltransferase, gene metAA (GWCH70_1567), UniProt C5DAQ1, EC 2.3.1.31
  L-homoserine + acetyl-CoA = O-acetyl-L-homoserine + CoA [RHEA:13701]
  Location: Cytoplasm
  Evidence for the pathway: by sequence model
